Pathway figure: WNT signalling pathways
Paper: WNT signalling: mechanisms and therapeutic opportunities. Gunnar Schulte, et al. Br J Pharmacol. 2017 Dec;174(24):4543-4546. PMC5727308, F1
Text mining of the figure suggests these Homo sapiens genes: CTNNB1, APC, GSK3B, ROR2, ROR1, DAAM1, RHOA, RAC1

Caption: WNT signalling pathways. (A) The best known WNT pathway is the WNT/β‐catenin pathway. During the OFF state, the destruction complex consisting of Axin, APC and GSK‐3β phosphorylates β‐catenin and marks it for subsequent degradation via the ubiquitin proteasome pathway. WNTs activate the pathway via FZD and LDL receptor‐related protein 5/6 (LRP5/6) receptors. This leads to phosphorylation of LRP5/6 initiating the recruitment of the destruction complex and stopping its function. As a consequence, β‐catenin accumulates and triggers transcription via T‐cell factor/lymphoid enhancer‐binding factor (TCF/LEF) transcription factors. (B) WNTs can also activate pathways independent of β‐catenin. (1) The best known is the Wnt/planar cell polarity (PCP) pathway. Activation of the vertebrate PCP pathway is triggered by WNTs (typically Wnt5a or Wnt11) that interact with FZD and coreceptors (ROR1, ROR2, PTK7 or RYK) and via Dishvelled (DVL) and β‐arrestin to activate members of the Rho family of small GTPases. Coordinated activation of downstream effectors – JNK and ROCK – induces cytoskeletal rearrangements that in turn influence processes ranging from convergent extension movements to positioning of basal bodies or cilia. (2) WNTs were shown to induce the release of intracellular Ca2+ stores that can activate a multitude of Ca2+‐dependent effectors to modulate both transcription as well as actin cytoskeleton. This schematic overview does not cover all different pathways activated by WNTs. The figure was created by Jakub Harnoš and Igor Červenka.
